Type: protein
Organism: Homo sapiens

Curated causal relations that act on it:
EDA (Ectodysplasin-A) up-regulates [this protein] by binding.
  Evidence (PMID 18304980; Homo sapiens): Ultimately, in mammals, eda-a1 and eda-a2 trimers each bind a different receptor, [this protein] and xedar, respectively, through their trimerized tnf domain.

Regulated entity: EDAR
Identifier: Q9UNE0
Protein name: Tumor necrosis factor receptor superfamily member EDAR